Tunicamycin (part 2 of 2)
Mus musculus, Comparative Toxicogenomics Database, MeSH D014415

- [Tunicamycin co-treated with HRAS protein] results in decreased phosphorylation of MAPK1 protein (PMID 24898257)
- [Tunicamycin co-treated with HRAS protein] results in decreased phosphorylation of MAPK3 protein (PMID 24898257)
- [Tunicamycin co-treated with HRAS protein] results in increased expression of HSPA5 protein (PMID 24898257)
- [Tunicamycin co-treated with HRAS protein] results in increased expression of PCNA protein (PMID 24898257)
- [Tunicamycin co-treated with HRAS protein] results in increased phosphorylation of RB1 protein (PMID 24898257)
- 3-N-1(spermine)-7, 24-dihydroxy-5-cholestane 24-sulfate inhibits the reaction [Tunicamycin results in increased expression of HSPA5 protein] (PMID 29894845)
- 4-phenylbutyric acid inhibits the reaction [Tunicamycin results in increased expression of HSPA5 mRNA] (PMID 32407927)
- 4-phenylbutyric acid inhibits the reaction [Tunicamycin results in increased expression of HSPA5 protein] (PMID 32407927)
- Amiloride inhibits the reaction [Tunicamycin results in increased expression of HSPA5 mRNA] (PMID 20015086)
- Amiloride inhibits the reaction [Tunicamycin results in increased expression of HSPA5 protein] (PMID 20015086)
- Exenatide inhibits the reaction [Tunicamycin results in increased expression of HSPA5 protein] (PMID 30253173)
- Luteolin inhibits the reaction [Tunicamycin results in increased expression of HSPA5 mRNA] (PMID 32407927)
- Luteolin inhibits the reaction [Tunicamycin results in increased expression of HSPA5 protein] (PMID 32407927)
- PTPN1 gene mutant form promotes the reaction [Tunicamycin results in increased expression of HSPA5 protein] (PMID 22509299)
- [Resveratrol results in decreased activity of MTOR protein] inhibits the reaction [Tunicamycin results in increased expression of HSPA5 mRNA] (PMID 21321189)
- Tunicamycin promotes the reaction [PTPN1 protein binds to HSPA5 protein] (PMID 29894845)
- Tunicamycin inhibits the reaction [corilagin inhibits the reaction [Morphine results in increased expression of IL1B protein]] (PMID 37394652)
- Tunicamycin inhibits the reaction [corilagin inhibits the reaction [Morphine results in increased expression of IL6 protein]] (PMID 37394652)
- Sirolimus promotes the reaction [Tunicamycin results in increased lipidation of MAP1LC3B protein] (PMID 29793971)
- spautin-1 inhibits the reaction [Tunicamycin results in increased lipidation of MAP1LC3B protein] (PMID 29793971)
- [Resveratrol results in decreased activity of MTOR protein] inhibits the reaction [Tunicamycin results in increased expression of XBP1 mRNA alternative form] (PMID 21321189)
- Exenatide inhibits the reaction [Tunicamycin affects the localization of NFE2L2 protein] (PMID 30253173)
- Exenatide inhibits the reaction [Tunicamycin results in increased expression of NFE2L2 mRNA] (PMID 30253173)
- NFE2L2 mRNA affects the reaction [Tunicamycin results in increased expression of NQO1 mRNA] (PMID 22959925)
- NFE2L2 mRNA affects the reaction [Tunicamycin results in increased expression of PSMB5 mRNA] (PMID 22959925)
- NFE2L2 mRNA affects the reaction [Tunicamycin results in increased expression of PSMB6 mRNA] (PMID 22959925)
- NFE2L2 mRNA affects the susceptibility to Tunicamycin (PMID 22959925)
- [PPARD gene mutant form results in increased susceptibility to Tunicamycin] which results in increased phosphorylation of NFE2L2 protein (PMID 29289645)
- Tunicamycin inhibits the reaction [corilagin inhibits the reaction [Morphine results in increased expression of NLRP3 protein]] (PMID 37394652)
- Tunicamycin inhibits the reaction [corilagin inhibits the reaction [Morphine results in increased expression of NOS2 protein]] (PMID 37394652)
- N-(N-(3,5-difluorophenacetyl)alanyl)phenylglycine tert-butyl ester inhibits the reaction [Tunicamycin results in increased cleavage of NOTCH1 protein] (PMID 22115781)
- Exenatide inhibits the reaction [Tunicamycin results in increased expression of NQO1 mRNA] (PMID 30253173)
- [PPARD gene mutant form results in increased susceptibility to Tunicamycin] which results in increased expression of NQO1 mRNA (PMID 29289645)
- 4-phenylbutyric acid inhibits the reaction [Tunicamycin results in increased expression of PARP1 protein modified form] (PMID 32407927)
- Luteolin inhibits the reaction [Tunicamycin results in increased expression of PARP1 protein modified form] (PMID 32407927)
- PPARD gene mutant form promotes the reaction [Tunicamycin results in increased expression of TRIB3 mRNA] (PMID 29289645)
- PPARD gene mutant form promotes the reaction [Tunicamycin results in increased uptake of Triglycerides] (PMID 29289645)
- PPARD gene mutant form results in increased susceptibility to Tunicamycin (PMID 29289645)
- [PPARD gene mutant form results in increased susceptibility to Tunicamycin] which results in increased expression of VLDLR mRNA (PMID 29289645)
- [PPARD gene mutant form results in increased susceptibility to Tunicamycin] which results in increased uptake of Triglycerides (PMID 29289645)
- Tunicamycin promotes the reaction [PPARD gene mutant form results in increased expression of TRIB3 mRNA] (PMID 29289645)
- Tunicamycin promotes the reaction [PPARD gene mutant form results in increased expression of VLDLR mRNA] (PMID 29289645)
- Tunicamycin promotes the reaction [PPARD gene mutant form results in increased expression of VLDLR protein] (PMID 29289645)
- Tunicamycin inhibits the reaction [corilagin inhibits the reaction [Morphine results in increased expression of PTGS2 protein]] (PMID 37394652)
- PTPN1 gene mutant form results in increased susceptibility to Tunicamycin (PMID 22509299)
- Tunicamycin inhibits the reaction [corilagin inhibits the reaction [Morphine results in increased expression of PYCARD protein]] (PMID 37394652)
- Ketoconazole inhibits the reaction [Tunicamycin results in decreased glycosylation of SERPINH1 protein] (PMID 16330322)
- 4-phenylbutyric acid inhibits the reaction [Tunicamycin results in increased expression of SESN2 mRNA] (PMID 32407927)
- 4-phenylbutyric acid inhibits the reaction [Tunicamycin results in increased expression of SESN2 protein] (PMID 32407927)
- 7-methyl-5-(1-((3-(trifluoromethyl)phenyl)acetyl)-2,3-dihydro-1H-indol-5-yl)-7H-pyrrolo(2,3-d)pyrimidin-4-amine inhibits the reaction [Tunicamycin results in increased expression of SESN2 protein] (PMID 32740777)
- Luteolin inhibits the reaction [Tunicamycin results in increased expression of SESN2 mRNA] (PMID 32407927)
- Luteolin inhibits the reaction [Tunicamycin results in increased expression of SESN2 protein] (PMID 32407927)
- Luteolin inhibits the reaction [Tunicamycin results in increased expression of SREBF1 mRNA] (PMID 32407927)
- Tunicamycin inhibits the reaction [corilagin inhibits the reaction [Morphine results in increased expression of TNF protein]] (PMID 37394652)
- Amiloride inhibits the reaction [Tunicamycin results in increased splicing of XBP1 mRNA] (PMID 20015086)
- Particulate Matter inhibits the reaction [Tunicamycin results in increased splicing of XBP1 mRNA] (PMID 20554909)
- Tunicamycin inhibits the reaction [mevastatin results in increased cleavage of XBP1 protein] (PMID 16330322)

Effects on cell and tissue processes:
- 3-(1-azepanylsulfonyl)-N-(3-bromphenyl)benzamide inhibits the reaction [[Tunicamycin affects response to endoplasmic reticulum stress] which results in increased cell death], in Motor Neurons, Cell Line (PMID 29748539)
- acamprosate, ribavirin drug combination inhibits the reaction [[Tunicamycin affects response to endoplasmic reticulum stress] which results in increased cell death], in Motor Neurons, Cell Line (PMID 29748539)
- HRAS protein inhibits the reaction [Tunicamycin results in increased cell death], in Keratinocytes, Cells, Cultured (PMID 24898257)
- PPARD gene mutant form inhibits the reaction [HRAS protein inhibits the reaction [Tunicamycin results in increased cell death]], in Keratinocytes, Cells, Cultured (PMID 24898257)
- SIRT1 protein inhibits the reaction [[Tunicamycin affects response to endoplasmic reticulum stress] which results in increased cell death], in Motor Neurons, Cell Line (PMID 29748539)
- [Tunicamycin affects response to endoplasmic reticulum stress] which results in increased cell death, in Motor Neurons, Cell Line (PMID 29748539)
- Tunicamycin results in increased cell death, in Keratinocytes, Cells, Cultured (PMID 24898257)
- [Tunicamycin co-treated with HRAS protein] results in increased cell migration, in Keratinocytes, Cells, Cultured (PMID 24898257)
- HSPA5 protein affects the reaction [[Tunicamycin co-treated with HRAS protein] affects cell population proliferation], in Keratinocytes, Cells, Cultured (PMID 24898257)
- [Tunicamycin co-treated with HRAS protein] affects cell population proliferation, in Keratinocytes, Cells, Cultured (PMID 24898257)
- salubrinal inhibits the reaction [Tunicamycin results in decreased cellular metabolic process], in Hippocampus, Cell Line (PMID 27748814)
- Tunicamycin results in decreased cellular metabolic process, in Hippocampus, Cell Line (PMID 27748814)
- 2-(4-morpholinyl)-8-phenyl-4H-1-benzopyran-4-one affects the reaction [Tunicamycin affects the reaction [HRAS protein affects cellular senescence]], in Keratinocytes, Cells, Cultured (PMID 24898257)
- Tunicamycin affects the reaction [HRAS protein affects cellular senescence], in Keratinocytes, Cells, Cultured (PMID 24898257)
- Tunicamycin affects the reaction [PPARD protein affects the reaction [HRAS protein affects cellular senescence]], in Keratinocytes, Cells, Cultured (PMID 24898257)
- Tunicamycin results in increased endoplasmic reticulum unfolded protein response, in Liver (PMID 23123503)
- 3-N-1(spermine)-7, 24-dihydroxy-5-cholestane 24-sulfate inhibits the reaction [[Tunicamycin results in increased response to endoplasmic reticulum stress] which results in decreased endothelial cell activation], in Mesenteric Arteries, Endothelial Cells (PMID 29894845)
- PTPN1 gene mutant form inhibits the reaction [[Tunicamycin results in increased response to endoplasmic reticulum stress] which results in decreased endothelial cell activation], in Mesenteric Arteries, Endothelial Cells (PMID 29894845)
- [Tunicamycin results in increased response to endoplasmic reticulum stress] which results in decreased endothelial cell activation, in Mesenteric Arteries, Endothelial Cells (PMID 29894845)
- 4-phenylbutyric acid inhibits the reaction [Tunicamycin results in increased lipid oxidation], in Liver (PMID 32407927)
- 4-phenylbutyric acid inhibits the reaction [[Tunicamycin results in increased lipid oxidation] which results in increased abundance of 4-hydroxy-2-nonenal], in Liver (PMID 32407927)
- Luteolin inhibits the reaction [Tunicamycin results in increased lipid oxidation], in Liver (PMID 32407927)
- Luteolin inhibits the reaction [[Tunicamycin results in increased lipid oxidation] which results in increased abundance of 4-hydroxy-2-nonenal], in Liver (PMID 32407927)
- [PPARD gene mutant form results in increased susceptibility to Tunicamycin] which results in increased lipid oxidation, in Liver (PMID 29289645)
- [[PPARD gene mutant form results in increased susceptibility to Tunicamycin] which results in increased lipid oxidation] which results in increased abundance of Malondialdehyde, in Liver (PMID 29289645)
- Tunicamycin results in increased lipid oxidation, in Liver (PMID 32407927)
- [Tunicamycin results in increased lipid oxidation] which results in increased abundance of 4-hydroxy-2-nonenal, in Liver (PMID 32407927)
- Tunicamycin affects maternal placenta development, in Placenta (PMID 24370435)
- 2-(4-chlorophenoxy)-N-(4-(2-(4-chlorophenoxy)acetamido)cyclohexyl)acetamide inhibits the reaction [[Tunicamycin results in decreased polysome] which results in decreased translation], in Embryo, Mammalian, Fibroblasts (PMID 23741617)
- Tunicamycin results in decreased polysome, in Embryo, Mammalian, Fibroblasts (PMID 23741617)
- [Tunicamycin results in decreased polysome] which results in decreased translation, in Embryo, Mammalian, Fibroblasts (PMID 23741617)
- Tunicamycin affects positive regulation of apoptotic process, in Brain, Neurons, Cells, Cultured (PMID 20477944)
- spautin-1 inhibits the reaction [Tunicamycin results in increased positive regulation of autophagy], in Oligodendrocyte Precursor Cells, Cells, Cultured (PMID 29793971)
- Tunicamycin results in increased positive regulation of autophagy, in Oligodendrocyte Precursor Cells, Cells, Cultured (PMID 29793971)
- [ATG5 protein mutant form results in increased susceptibility to Tunicamycin] which results in increased positive regulation of cell death, in Oligodendrocyte Precursor Cells (PMID 29793971)
- EIF2S1 protein mutant form promotes the reaction [Tunicamycin results in increased positive regulation of cell death], in Embryo, Mammalian, Fibroblasts, Cell Line (PMID 16330322)
- Ketoconazole inhibits the reaction [Tunicamycin results in increased positive regulation of cell death], in Embryo, Mammalian, Fibroblasts, Cell Line (PMID 16330322)
- spautin-1 inhibits the reaction [Tunicamycin results in increased positive regulation of cell death], in Oligodendrocyte Precursor Cells, Cells, Cultured (PMID 29793971)
- Tunicamycin results in increased positive regulation of cell death, in Embryo, Mammalian, Fibroblasts, Cell Line (PMID 16330322)
- Tunicamycin results in increased positive regulation of cell death, in Oligodendrocyte Precursor Cells, Cells, Cultured (PMID 29793971)
- 4-phenylbutyric acid inhibits the reaction [Tunicamycin results in increased positive regulation of endoplasmic reticulum unfolded protein response], in Liver (PMID 32407927)
- Luteolin inhibits the reaction [Tunicamycin results in increased positive regulation of endoplasmic reticulum unfolded protein response], in Liver (PMID 32407927)
- Tunicamycin results in increased positive regulation of endoplasmic reticulum unfolded protein response, in Liver (PMID 32407927)
- [PPARD gene mutant form results in increased susceptibility to Tunicamycin] which results in increased positive regulation of hydrogen peroxide biosynthetic process, in Liver (PMID 29289645)
- Tunicamycin results in increased positive regulation of sequestering of triglyceride, in Liver (PMID 29289645)
- Tunicamycin results in increased positive regulation of translation initiation in response to endoplasmic reticulum stress, in CHO Cells (PMID 16330322)
- Tunicamycin affects regulation of glucose transmembrane transport, in Placenta (PMID 24370435)
- Tunicamycin affects response to endoplasmic reticulum stress (PMID 24370435)
- Tunicamycin affects response to endoplasmic reticulum stress, in Kidney (PMID 22115781)
- Tunicamycin results in increased response to endoplasmic reticulum stress, in Brain, Neurons, Cells, Cultured (PMID 20477944)
- Tunicamycin results in decreased translation, in Embryo, Mammalian, Fibroblasts (PMID 23741617)
- Tunicamycin inhibits the reaction [PPARD gene mutant form results in increased triglyceride homeostasis], in Serum (PMID 29289645)
- Tunicamycin inhibits the reaction [[PPARD gene mutant form results in increased triglyceride homeostasis] which results in increased abundance of Triglycerides], in Serum (PMID 29289645)
- Tunicamycin results in decreased triglyceride homeostasis, in Serum (PMID 29289645)
- [Tunicamycin results in decreased triglyceride homeostasis] which results in decreased abundance of Triglycerides, in Serum (PMID 29289645)
- Tunicamycin inhibits the reaction [HRAS protein results in increased vacuole organization], in Keratinocytes, Cells, Cultured (PMID 24898257)
- Tunicamycin inhibits the reaction [PPARD gene mutant form affects the reaction [HRAS protein results in increased vacuole organization]], in Keratinocytes, Cells, Cultured (PMID 24898257)
